Reactions with no subsystem in Rothia mucilaginosa ATCC 25296 (part 2 of 6)
Subsystem of iRM23NL: Genome-scale metabolic model of Rothia mucilaginosa DSM20746 (BioModels MODEL2310240001), a genome-scale metabolic model of Rothia mucilaginosa ATCC 25296. It holds 690 reactions and 219 genes.

116. Ribonucleoside-diphosphate reductase (ADP) (glutaredoxin) (RNDR1b)
   ADP + Glutaredoxin (reduced) => DADP + Glutaredoxin (oxidized) + H2O  (cytosol)
   Genes: nrdE or (nrdF and nrdE)
   MetaNetX MNXR104061

117. Guanylate kinase  GMPdATP (GK2), EC 2.7.4.8
   DATP + GMP <=> DADP + GDP  (cytosol)
   Genes: gmk
   MetaNetX MNXR100145

118. Ribonucleoside-diphosphate reductase (GDP) (glutaredoxin) (RNDR2b)
   GDP + Glutaredoxin (reduced) => DGDP + Glutaredoxin (oxidized) + H2O  (cytosol)
   Genes: nrdE or (nrdF and nrdE)
   MetaNetX MNXR104063

119. Ribonucleoside-diphosphate reductase (UDP) (glutaredoxin) (RNDR4b)
   Glutaredoxin (reduced) + UDP => DUDP + Glutaredoxin (oxidized) + H2O  (cytosol)
   Genes: nrdE or (nrdF and nrdE)
   MetaNetX MNXR104067

120. CDP-diacylglycerol synthetase (n-C14:1) (DASYN141), EC 2.7.7.41
   CTP + H+ + 1,2-ditetradec-7-enoyl-sn-glycerol 3-phosphate => CDP-1,2-ditetradec-7-enoylglycerol + Diphosphate  (cytosol)
   MetaNetX MNXR97156

121. Phosphatidylglycerol synthase (n-C14:1) (PGSA141)
   CDP-1,2-ditetradec-7-enoylglycerol + Glycerol 3-phosphate => CMP + H+ + Phosphatidylglycerophosphate (ditetradec-7-enoyl, n-C14:1)  (cytosol)
   MetaNetX MNXR102591

122. Phosphatidylglycerophosphate transport via ABC system (n-C14:1, periplasm) (PGP141abcpp)
   ATP [cytosol] + H2O [cytosol] + Phosphatidylglycerophosphate (ditetradec-7-enoyl, n-C14:1) [cytosol] => ADP [cytosol] + H+ [cytosol] + Phosphatidylglycerophosphate (ditetradec-7-enoyl, n-C14:1) [periplasm] + Phosphate [cytosol]
   Genes: ROTMU0001_RS03925
   MetaNetX MNXR102552

123. Phosphatidylglycerol phosphate phosphatase (periplasm, n-C14:1) (PGPP141pp)
   H2O + Phosphatidylglycerophosphate (ditetradec-7-enoyl, n-C14:1) => Phosphatidylglycerol (ditetradec-7-enoyl, n-C14:1) + Phosphate  (periplasm)
   MetaNetX MNXR102562

124. Cardiolipin synthase (periplasmic, n-C14:1) (CLPNS141pp)
   2 Phosphatidylglycerol (ditetradec-7-enoyl, n-C14:1) <=> Cardiolipin (tetratetradec-7-enoyl, n-C14:1) + Glycerol  (periplasm)
   Genes: cls
   MetaNetX MNXR96783

125. Cardiolipin hydrolase (periplasm, n-C14:1) (CLPNH141pp)
   Cardiolipin (tetratetradec-7-enoyl, n-C14:1) + H2O => H+ + 1,2-ditetradec-7-enoyl-sn-glycerol 3-phosphate + Phosphatidylglycerol (ditetradec-7-enoyl, n-C14:1)  (periplasm)
   MetaNetX MNXR96776

126. Phospholipase A2 (phosphatidate, n-C14:1) (periplasm) (PLIPA2A141pp), EC 3.1.1.4
   H2O + 1,2-ditetradec-7-enoyl-sn-glycerol 3-phosphate => 1-tetradec-7-enoyl-sn-glycerol 3-phosphate + H+ + Tetradecenoate (n-C14:1)  (periplasm)
   MetaNetX MNXR102991

127. Lysophospholipase L1 (2-acylglycerophosphotidate, n-C14:1) (periplasm) (LPLIPAL1A141pp), EC 3.1.1.5
   1-tetradec-7-enoyl-sn-glycerol 3-phosphate + H2O => Glycerol 3-phosphate + H+ + Tetradecenoate (n-C14:1)  (periplasm)
   MetaNetX MNXR101143

128. Sn-Glycerol 3-phosphate transport via ABC system (periplasm) (GLYC3Pabcpp), EC 3.6.3.20
   ATP [cytosol] + Glycerol 3-phosphate [periplasm] + H2O [cytosol] => ADP [cytosol] + Glycerol 3-phosphate [cytosol] + H+ [cytosol] + Phosphate [cytosol]
   Genes: ROTMU0001_RS04420
   Rhea 21668, 21669; MetaNetX MNXR100320

129. Glycerol-3-phosphate acyltransferase (C14:1) (G3PAT141), EC 2.3.1.15
   Glycerol 3-phosphate + Cis-tetradec-7-enoyl-[acyl-carrier protein] (n-C14:1) => 1-tetradec-7-enoyl-sn-glycerol 3-phosphate + Acyl carrier protein  (cytosol)
   MetaNetX MNXR99856

130. 1-tetradec-7-enoyl-sn-glycerol 3-phosphate O-acyltransferase (n-C14:1) (AGPAT141), EC 2.3.1.51
   1-tetradec-7-enoyl-sn-glycerol 3-phosphate + Cis-tetradec-7-enoyl-[acyl-carrier protein] (n-C14:1) => Acyl carrier protein + 1,2-ditetradec-7-enoyl-sn-glycerol 3-phosphate  (cytosol)
   Genes: ROTMU0001_RS00250
   MetaNetX MNXR95560

131. Acyl-[acyl-carrier-protein] synthetase  (n-C14:1) (AACPS2), EC 6.2.1.20
   Acyl carrier protein + ATP + Tetradecenoate (n-C14:1) => AMP + Diphosphate + Cis-tetradec-7-enoyl-[acyl-carrier protein] (n-C14:1)  (cytosol)
   MetaNetX MNXR95141

132. Acyl-[acyl-carrier-protein] synthetase  (n-C16:0) (AACPS3), EC 6.2.1.20
   Acyl carrier protein + ATP + Hexadecanoate (n-C16:0) => AMP + Palmitoyl-ACP (n-C16:0ACP) + Diphosphate  (cytosol)
   MetaNetX MNXR95142

133. 1-hexadecanoyl-sn-glycerol 3-phosphate O-acyltransferase (n-C16:0) (AGPAT160), EC 2.3.1.51
   1-hexadecanoyl-sn-glycerol 3-phosphate + Palmitoyl-ACP (n-C16:0ACP) => Acyl carrier protein + 1,2-dihexadecanoyl-sn-glycerol 3-phosphate  (cytosol)
   Genes: ROTMU0001_RS00250
   MetaNetX MNXR95561

134. Acyl-[acyl-carrier-protein] synthetase  (n-C16:1) (AACPS4)
   Acyl carrier protein + ATP + Hexadecenoate (n-C16:1) => AMP + Cis-hexadec-9-enoyl-[acyl-carrier protein] (n-C16:1) + Diphosphate  (cytosol)
   MetaNetX MNXR95143

135. 1-hexadec-7-enoyl-sn-glycerol 3-phosphate O-acyltransferase (n-C16:1) (AGPAT161), EC 2.3.1.51
   1-hexadec-9-enoyl-sn-glycerol 3-phosphate + Cis-hexadec-9-enoyl-[acyl-carrier protein] (n-C16:1) => Acyl carrier protein + 1,2-dihexadec-9-enoyl-sn-glycerol 3-phosphate  (cytosol)
   Genes: ROTMU0001_RS00250
   MetaNetX MNXR95564

136. Acyl-[acyl-carrier-protein] synthetase  (n-C18:1) (AACPS5)
   Acyl carrier protein + ATP + Octadecenoate (n-C18:1) => AMP + Cis-octadec-11-enoyl-[acyl-carrier protein] (n-C18:1) + Diphosphate  (cytosol)
   MetaNetX MNXR95144

137. 1-octadec-7-enoyl-sn-glycerol 3-phosphate O-acyltransferase (n-C18:1) (AGPAT181), EC 2.3.1.51
   1-octadec-11-enoyl-sn-glycerol 3-phosphate + Cis-octadec-11-enoyl-[acyl-carrier protein] (n-C18:1) => Acyl carrier protein + 1,2-dioctadec-11-enoyl-sn-glycerol 3-phosphate  (cytosol)
   Genes: ROTMU0001_RS00250
   MetaNetX MNXR95567

138. Acyl-[acyl-carrier-protein] synthetase  (n-C18:0) (AACPS6), EC 6.2.1.20
   Acyl carrier protein + ATP + Octadecanoate (n-C18:0) => AMP + Octadecanoyl-ACP (n-C18:0ACP) + Diphosphate  (cytosol)
   MetaNetX MNXR95145

139. 1-octadecanoyl-sn-glycerol 3-phosphate O-acyltransferase (n-C18:0) (AGPAT180), EC 2.3.1.51
   1-octadecanoyl-sn-glycerol 3-phosphate + Octadecanoyl-ACP (n-C18:0ACP) => Acyl carrier protein + 1,2-dioctadecanoyl-sn-glycerol 3-phosphate  (cytosol)
   Genes: ROTMU0001_RS00250
   MetaNetX MNXR95565

140. CDP-diacylglycerol synthetase (n-C18:0) (DASYN180), EC 2.7.7.41
   CTP + H+ + 1,2-dioctadecanoyl-sn-glycerol 3-phosphate => CDP-1,2-dioctadecanoylglycerol + Diphosphate  (cytosol)
   MetaNetX MNXR97160

141. Phosphatidylglycerol synthase (n-C18:0) (PGSA180), EC 2.7.8.5
   CDP-1,2-dioctadecanoylglycerol + Glycerol 3-phosphate => CMP + H+ + Phosphatidylglycerophosphate (dioctadecanoyl, n-C18:0)  (cytosol)
   MetaNetX MNXR102595

142. Phosphatidylglycerol phosphate phosphatase (n-C18:0) (PGPP180), EC 3.1.3.27
   H2O + Phosphatidylglycerophosphate (dioctadecanoyl, n-C18:0) => Phosphatidylglycerol (dioctadecanoyl, n-C18:0) + Phosphate  (cytosol)
   MetaNetX MNXR102566

143. Phosphatidylglycerol transport via ABC system (n-C18:0, periplasm) (PG180abcpp)
   ATP [cytosol] + H2O [cytosol] + Phosphatidylglycerol (dioctadecanoyl, n-C18:0) [cytosol] => ADP [cytosol] + H+ [cytosol] + Phosphatidylglycerol (dioctadecanoyl, n-C18:0) [periplasm] + Phosphate [cytosol]
   Genes: ROTMU0001_RS03925
   MetaNetX MNXR102521

144. Cardiolipin synthase (periplasmic, n-C18:0) (CLPNS180pp)
   2 Phosphatidylglycerol (dioctadecanoyl, n-C18:0) <=> Cardiolipin (tetraoctadecanoyl, n-C18:0) + Glycerol  (periplasm)
   Genes: cls
   MetaNetX MNXR96787

145. Cardiolipin hydrolase (periplasm, n-C18:0) (CLPNH180pp)
   Cardiolipin (tetraoctadecanoyl, n-C18:0) + H2O => H+ + 1,2-dioctadecanoyl-sn-glycerol 3-phosphate + Phosphatidylglycerol (dioctadecanoyl, n-C18:0)  (periplasm)
   MetaNetX MNXR96779

146. Phospholipase A2 (phosphatidate, n-C18:0) (periplasm) (PLIPA2A180pp), EC 3.1.1.4
   H2O + 1,2-dioctadecanoyl-sn-glycerol 3-phosphate => 1-octadecanoyl-sn-glycerol 3-phosphate + H+ + Octadecanoate (n-C18:0)  (periplasm)
   MetaNetX MNXR102994

147. Lysophospholipase L1 (2-acylglycerophosphotidate, n-C18:0) (periplasm) (LPLIPAL1A180pp), EC 3.1.1.5
   1-octadecanoyl-sn-glycerol 3-phosphate + H2O => Glycerol 3-phosphate + H+ + Octadecanoate (n-C18:0)  (periplasm)
   MetaNetX MNXR101146

148. Fatty-acid-CoA ligase (octadecanoate transport via vectoral Co-A coupling) (FACOAL180t2pp)
   ATP [cytosol] + CoA [cytosol] + H+ [periplasm] + Octadecanoate (n-C18:0) [periplasm] => AMP [cytosol] + H+ [cytosol] + Diphosphate [cytosol] + Stearyl CoA n C180CoA [cytosol]
   Genes: ROTMU0001_RS00645
   Rhea 51720, 51721; MetaNetX MNXR99167

149. 1 acylglycerol 3 phosphate O acyltransferase (AGPATr_BS)
   0.01 1 Acyl sn glycerol 3 phsophate + 0.07 Iso C170 CoA C38H64N7O17P3S1 + 0.17 Anteiso C170 CoA C38H64N7O17P3S1 + 0.01 Iso C140 CoA C35H58N7O17P3S1 + 0.2 Iso C150 CoA C36H60N7O17P3S1 + 0.34 Anteiso C150 CoA C36H60N7O17P3S1 + 0.05 Iso C160 CoA C37H62N7O17P3S1 + 0.1 Palmitoyl-CoA (n-C16:0CoA) + 0.03 Stearyl CoA n C180CoA + 0.03 Tetradecanoyl-CoA (n-C14:0CoA) <=> 0.01 1 2 diacyl sn glycerol 3 phosphate + CoA  (cytosol)
   Genes: ROTMU0001_RS00250
   MetaNetX MNXR142623

150. Phosphatidic acid phosphatase (PAP_BS)
   0.01 1 2 diacyl sn glycerol 3 phosphate + H2O => 0.01 1 2 diacylglycerol + Phosphate  (cytosol)
   MetaNetX MNXR143266

151. UDP glucosyltransferase  diglucosyl (UGT_BS)
   0.01 1 2 diacylglycerol + 2 UDPglucose => 0.01 Diglucosyl 1 2 diacylglycerol + 2 H+ + 2 UDP  (cytosol)
   MetaNetX MNXR143439

152. Lipoteichoic acid synthesis  n24   linked  glucose substituted (LIPO1S24_BS)
   2400 CDPglycerol + Diglucosyl 1 2 diacylglycerol + 2400 UDPglucose => 2400 CMP + 4800 H+ + Lipoteichoic acid n24 linked glucose substituted + 2400 UDP  (cytosol)
   MetaNetX MNXR143188

153. Lipoteichoic acid synthesis  n24   unliked  D alanine substituted (LIPO3S24_BS)
   2400 D-Alanine + 2400 ATP + 2400 CDPglycerol + Diglucosyl 1 2 diacylglycerol + 2400 H2O => 2400 AMP + 2400 CMP + 4800 H+ + Lipoteichoic acid n24 linked D alanine substituted + 2400 Diphosphate  (cytosol)
   MetaNetX MNXR101087

154. Lipoteichoic acid synthesis  n24   linked  unsubstituted (LIPO4S24_BS)
   2400 CDPglycerol + Diglucosyl 1 2 diacylglycerol => 2400 CMP + 2400 H+ + Lipoteichoic acid n24 linked unsubstituted  (cytosol)
   MetaNetX MNXR101088

155. Fatty acid  CoA ligase  octadecanoate (FACOAL180_2), EC 6.2.1.3
   ATP + CoA + Octadecanoate (n-C18:0) <=> AMP + Diphosphate + Stearyl CoA n C180CoA  (cytosol)
   Genes: ROTMU0001_RS00645 or ROTMU0001_RS02040
   Rhea 33615, 33616; MetaNetX MNXR99164

156. Glycerol 3 phosphate O acyltransferase (G3POA_BS)
   0.07 Iso C170 CoA C38H64N7O17P3S1 + 0.17 Anteiso C170 CoA C38H64N7O17P3S1 + 0.01 Iso C140 CoA C35H58N7O17P3S1 + 0.2 Iso C150 CoA C36H60N7O17P3S1 + 0.34 Anteiso C150 CoA C36H60N7O17P3S1 + 0.05 Iso C160 CoA C37H62N7O17P3S1 + Glycerol 3-phosphate + 0.1 Palmitoyl-CoA (n-C16:0CoA) + 0.03 Stearyl CoA n C180CoA + 0.03 Tetradecanoyl-CoA (n-C14:0CoA) => 0.01 1 Acyl sn glycerol 3 phsophate + CoA  (cytosol)
   MetaNetX MNXR143119

157. Cardiolipin synthase (periplasmic, n-C16:0) (CLPNS160pp)
   2 Phosphatidylglycerol (dihexadecanoyl, n-C16:0) <=> Cardiolipin (tetrahexadecanoyl, n-C16:0) + Glycerol  (periplasm)
   Genes: cls
   MetaNetX MNXR96784

158. Cardiolipin hydrolase (periplasm, n-C16:0) (CLPNH160pp)
   Cardiolipin (tetrahexadecanoyl, n-C16:0) + H2O => H+ + 1,2-dihexadecanoyl-sn-glycerol 3-phosphate + Phosphatidylglycerol (dihexadecanoyl, n-C16:0)  (periplasm)
   MetaNetX MNXR96777

159. Phospholipase A2 (phosphatidate, n-C16:0) (periplasm) (PLIPA2A160pp), EC 3.1.1.4
   H2O + 1,2-dihexadecanoyl-sn-glycerol 3-phosphate => 1-hexadecanoyl-sn-glycerol 3-phosphate + H+ + Hexadecanoate (n-C16:0)  (periplasm)
   MetaNetX MNXR102992

160. Lysophospholipase L1 (2-acylglycerophosphotidate, n-C16:0) (periplasm) (LPLIPAL1A160pp), EC 3.1.1.5
   1-hexadecanoyl-sn-glycerol 3-phosphate + H2O => Glycerol 3-phosphate + H+ + Hexadecanoate (n-C16:0)  (periplasm)
   MetaNetX MNXR101144

161. Fatty-acid-CoA ligase (hexadecanoate transport via vectoral Co-A coupling) (FACOAL160t2pp)
   ATP [cytosol] + CoA [cytosol] + H+ [periplasm] + Hexadecanoate (n-C16:0) [periplasm] => AMP [cytosol] + H+ [cytosol] + Palmitoyl-CoA (n-C16:0CoA) [cytosol] + Diphosphate [cytosol]
   Genes: ROTMU0001_RS00645
   Rhea 51716, 51717; MetaNetX MNXR99155

162. Cardiolipin synthase (periplasmic, n-C16:1) (CLPNS161pp)
   2 Phosphatidylglycerol (dihexadec-9-enoyl, n-C16:1) <=> Cardiolipin (tetrahexadec-9-enoyl, n-C16:1) + Glycerol  (periplasm)
   Genes: cls
   MetaNetX MNXR96786

163. Cardiolipin hydrolase (periplasm, n-C16:1) (CLPNH161pp)
   Cardiolipin (tetrahexadec-9-enoyl, n-C16:1) + H2O => H+ + 1,2-dihexadec-9-enoyl-sn-glycerol 3-phosphate + Phosphatidylglycerol (dihexadec-9-enoyl, n-C16:1)  (periplasm)
   MetaNetX MNXR96778

164. Phospholipase A2 (phosphatidate, n-C16:1) (periplasm) (PLIPA2A161pp)
   H2O + 1,2-dihexadec-9-enoyl-sn-glycerol 3-phosphate => 1-hexadec-9-enoyl-sn-glycerol 3-phosphate + H+ + Hexadecenoate (n-C16:1)  (periplasm)
   MetaNetX MNXR102993

165. Lysophospholipase L1 (2-acylglycerophosphotidate, n-C16:1) (periplasm) (LPLIPAL1A161pp)
   1-hexadec-9-enoyl-sn-glycerol 3-phosphate + H2O => Glycerol 3-phosphate + H+ + Hexadecenoate (n-C16:1)  (periplasm)
   MetaNetX MNXR101145

166. Fatty-acid-CoA ligase (hexadecenoate transport via vectoral Co-A coupling) (FACOAL161t2pp)
   ATP [cytosol] + CoA [cytosol] + H+ [periplasm] + Hexadecenoate (n-C16:1) [periplasm] => AMP [cytosol] + H+ [cytosol] + Hexadecenoyl-CoA (n-C16:1CoA) [cytosol] + Diphosphate [cytosol]
   Genes: ROTMU0001_RS00645
   MetaNetX MNXR99158

167. Fatty-acid-CoA thioesterase (hexadecenoate) (FACOAE161)
   H2O + Hexadecenoyl-CoA (n-C16:1CoA) => CoA + H+ + Hexadecenoate (n-C16:1)  (cytosol)
   Genes: ROTMU0001_RS03385
   MetaNetX MNXR99132

168. 2-acyl-glycerophospho-ethanolamine acyltransferase (n-C16:1) (2AGPEAT161)
   2-Acyl-sn-glycero-3-phosphoethanolamine (n-C16:1) + ATP + Hexadecenoate (n-C16:1) => AMP + Phosphatidylethanolamine (dihexadec-9enoyl, n-C16:1) + Diphosphate  (cytosol)
   MetaNetX MNXR94761

169. Phosphatidylethanolamine transport via ABC system (n-C16:1, periplasm) (PE161abcpp)
   ATP [cytosol] + H2O [cytosol] + Phosphatidylethanolamine (dihexadec-9enoyl, n-C16:1) [cytosol] => ADP [cytosol] + H+ [cytosol] + Phosphatidylethanolamine (dihexadec-9enoyl, n-C16:1) [periplasm] + Phosphate [cytosol]
   Genes: ROTMU0001_RS03925
   MetaNetX MNXR102445

170. Phospholipase A1 (phosphatidylethanolamine, n-C16:1) (periplasm) (PLIPA1E161pp)
   H2O + Phosphatidylethanolamine (dihexadec-9enoyl, n-C16:1) => 2-Acyl-sn-glycero-3-phosphoethanolamine (n-C16:1) + H+ + Hexadecenoate (n-C16:1)  (periplasm)
   MetaNetX MNXR102978

171. 2-Acyl-sn-glycero-3-phosphoethanolamine (n-C16:1) transporter via facilitated diffusion (periplasm) (2AGPE161tipp)
   2-Acyl-sn-glycero-3-phosphoethanolamine (n-C16:1) [periplasm] => 2-Acyl-sn-glycero-3-phosphoethanolamine (n-C16:1) [cytosol]
   MetaNetX MNXR94754

172. Fatty acid  CoA ligase  hexadecenoate (FACOAL161)
   ATP + CoA + Hexadecenoate (n-C16:1) => AMP + Hexadecenoyl-CoA (n-C16:1CoA) + Diphosphate  (cytosol)
   Genes: ROTMU0001_RS00645 or ROTMU0001_RS02040
   MetaNetX MNXR99156

173. HDECH
   1-hexadecanoyl-sn-glycerol 3-phosphate + H2O <=> Glycerol 3-phosphate + 3 H+ + Hexadecenoate (n-C16:1)  (cytosol)

174. Glycerol-3-phosphate acyltransferase (C16:1) (G3PAT161), EC 2.3.1.15
   Glycerol 3-phosphate + Cis-hexadec-9-enoyl-[acyl-carrier protein] (n-C16:1) => 1-hexadec-9-enoyl-sn-glycerol 3-phosphate + Acyl carrier protein  (cytosol)
   MetaNetX MNXR99859

175. Glycerol-3-phosphate acyltransferase (C18:0) (G3PAT180), EC 2.3.1.15
   Glycerol 3-phosphate + Octadecanoyl-ACP (n-C18:0ACP) => 1-octadecanoyl-sn-glycerol 3-phosphate + Acyl carrier protein  (cytosol)
   MetaNetX MNXR99860

176. Glycerol-3-phosphate acyltransferase (C18:1) (G3PAT181), EC 2.3.1.15
   Glycerol 3-phosphate + Cis-octadec-11-enoyl-[acyl-carrier protein] (n-C18:1) => 1-octadec-11-enoyl-sn-glycerol 3-phosphate + Acyl carrier protein  (cytosol)
   MetaNetX MNXR99862

177. Phosphatidylglycerol synthase (n-C16:0) (PGSA160), EC 2.7.8.5
   CDP-1,2-dihexadecanoylglycerol + Glycerol 3-phosphate => CMP + H+ + Phosphatidylglycerophosphate (dihexadecanoyl, n-C16:0)  (cytosol)
   MetaNetX MNXR102592

178. Phosphatidylglycerol phosphate phosphatase (n-C16:0) (PGPP160), EC 3.1.3.27
   H2O + Phosphatidylglycerophosphate (dihexadecanoyl, n-C16:0) => Phosphatidylglycerol (dihexadecanoyl, n-C16:0) + Phosphate  (cytosol)
   MetaNetX MNXR102563

179. Phosphatidylglycerol transport via ABC system (n-C16:0, periplasm) (PG160abcpp)
   ATP [cytosol] + H2O [cytosol] + Phosphatidylglycerol (dihexadecanoyl, n-C16:0) [cytosol] => ADP [cytosol] + H+ [cytosol] + Phosphatidylglycerol (dihexadecanoyl, n-C16:0) [periplasm] + Phosphate [cytosol]
   Genes: ROTMU0001_RS03925
   MetaNetX MNXR102519

180. Phosphatidylglycerol synthase (n-C16:1) (PGSA161), EC 2.7.8.5
   CDP-1,2-dihexadec-9-enoylglycerol + Glycerol 3-phosphate => CMP + H+ + Phosphatidylglycerophosphate (dihexadec-9-enoyl, n-C16:1)  (cytosol)
   MetaNetX MNXR102594

181. Phosphatidylglycerol phosphate phosphatase (n-C16:1) (PGPP161), EC 3.1.3.27
   H2O + Phosphatidylglycerophosphate (dihexadec-9-enoyl, n-C16:1) => Phosphatidylglycerol (dihexadec-9-enoyl, n-C16:1) + Phosphate  (cytosol)
   MetaNetX MNXR102565

182. Phosphatidylglycerol transport via ABC system (n-C16:1, periplasm) (PG161abcpp)
   ATP [cytosol] + H2O [cytosol] + Phosphatidylglycerol (dihexadec-9-enoyl, n-C16:1) [cytosol] => ADP [cytosol] + H+ [cytosol] + Phosphatidylglycerol (dihexadec-9-enoyl, n-C16:1) [periplasm] + Phosphate [cytosol]
   Genes: ROTMU0001_RS03925
   MetaNetX MNXR102520

183. Phosphatidylglycerol synthase (n-C18:1) (PGSA181), EC 2.7.8.5
   CDP-1,2-dioctadec-11-enoylglycerol + Glycerol 3-phosphate => CMP + H+ + Phosphatidylglycerophosphate (dioctadec-11-enoyl, n-C18:1)  (cytosol)
   MetaNetX MNXR102596

184. Phosphatidylglycerol phosphate phosphatase (n-C18:1) (PGPP181), EC 3.1.3.27
   H2O + Phosphatidylglycerophosphate (dioctadec-11-enoyl, n-C18:1) => Phosphatidylglycerol (dioctadec-11-enoyl, n-C18:1) + Phosphate  (cytosol)
   MetaNetX MNXR102567

185. Phosphatidylglycerol transport via ABC system (n-C18:1, periplasm) (PG181abcpp)
   ATP [cytosol] + H2O [cytosol] + Phosphatidylglycerol (dioctadec-11-enoyl, n-C18:1) [cytosol] => ADP [cytosol] + H+ [cytosol] + Phosphatidylglycerol (dioctadec-11-enoyl, n-C18:1) [periplasm] + Phosphate [cytosol]
   Genes: ROTMU0001_RS03925
   MetaNetX MNXR102524

186. Cardiolipin synthase (periplasmic, n-C18:1) (CLPNS181pp)
   2 Phosphatidylglycerol (dioctadec-11-enoyl, n-C18:1) <=> Cardiolipin (tetraoctadec-11-enoyl, n-C18:1) + Glycerol  (periplasm)
   Genes: cls
   MetaNetX MNXR96788

187. Cardiolipin hydrolase (periplasm, n-C18:1) (CLPNH181pp)
   Cardiolipin (tetraoctadec-11-enoyl, n-C18:1) + H2O => H+ + 1,2-dioctadec-11-enoyl-sn-glycerol 3-phosphate + Phosphatidylglycerol (dioctadec-11-enoyl, n-C18:1)  (periplasm)
   MetaNetX MNXR96780

188. Phospholipase A2 (phosphatidate, n-C18:1) (periplasm) (PLIPA2A181pp)
   H2O + 1,2-dioctadec-11-enoyl-sn-glycerol 3-phosphate => 1-octadec-11-enoyl-sn-glycerol 3-phosphate + H+ + Octadecenoate (n-C18:1)  (periplasm)
   MetaNetX MNXR102995

189. Lysophospholipase L1 (2-acylglycerophosphotidate, n-C18:1) (periplasm) (LPLIPAL1A181pp)
   1-octadec-11-enoyl-sn-glycerol 3-phosphate + H2O => Glycerol 3-phosphate + H+ + Octadecenoate (n-C18:1)  (periplasm)
   MetaNetX MNXR101147

190. Fatty-acid-CoA ligase (octadecenoate transport via vectoral Co-A coupling) (FACOAL181t2pp)
   ATP [cytosol] + CoA [cytosol] + H+ [periplasm] + Octadecenoate (n-C18:1) [periplasm] => AMP [cytosol] + H+ [cytosol] + Octadecenoyl-CoA (n-C18:1CoA) [cytosol] + Diphosphate [cytosol]
   Genes: ROTMU0001_RS00645
   MetaNetX MNXR99173

191. Fatty-acid-CoA thioesterase (octadecenoate) (FACOAE181)
   H2O + Octadecenoyl-CoA (n-C18:1CoA) => CoA + H+ + Octadecenoate (n-C18:1)  (cytosol)
   Genes: ROTMU0001_RS03385
   MetaNetX MNXR99134

192. 2-acyl-glycerophospho-ethanolamine acyltransferase (n-C18:1) (2AGPEAT181)
   2-Acyl-sn-glycero-3-phosphoethanolamine (n-C18:1) + ATP + Octadecenoate (n-C18:1) => AMP + Phosphatidylethanolamine (dioctadec-11-enoyl, n-C18:1) + Diphosphate  (cytosol)
   MetaNetX MNXR94763

193. Phosphatidylethanolamine transport via ABC system (n-C18:1, periplasm) (PE181abcpp)
   ATP [cytosol] + H2O [cytosol] + Phosphatidylethanolamine (dioctadec-11-enoyl, n-C18:1) [cytosol] => ADP [cytosol] + H+ [cytosol] + Phosphatidylethanolamine (dioctadec-11-enoyl, n-C18:1) [periplasm] + Phosphate [cytosol]
   Genes: ROTMU0001_RS03925
   MetaNetX MNXR102459

194. Phospholipase A1 (phosphatidylethanolamine, n-C18:1) (periplasm) (PLIPA1E181pp)
   H2O + Phosphatidylethanolamine (dioctadec-11-enoyl, n-C18:1) => 2-Acyl-sn-glycero-3-phosphoethanolamine (n-C18:1) + H+ + Octadecenoate (n-C18:1)  (periplasm)
   MetaNetX MNXR102980

195. 2-Acyl-sn-glycero-3-phosphoethanolamine (n-C18:1) transporter via facilitated diffusion (periplasm) (2AGPE181tipp)
   2-Acyl-sn-glycero-3-phosphoethanolamine (n-C18:1) [periplasm] => 2-Acyl-sn-glycero-3-phosphoethanolamine (n-C18:1) [cytosol]
   MetaNetX MNXR94756

196. Fatty acid  CoA ligase  octadecenoate (FACOAL181)
   ATP + CoA + Octadecenoate (n-C18:1) => AMP + Octadecenoyl-CoA (n-C18:1CoA) + Diphosphate  (cytosol)
   Genes: ROTMU0001_RS00645 or ROTMU0001_RS02040
   MetaNetX MNXR99168

197. Octadecenoate  n C181  transport in via uniport (OCDCEAt)
   Octadecenoate (n-C18:1) [extracellular space] <=> Octadecenoate (n-C18:1) [cytosol]
   Rhea 33655, 33656; MetaNetX MNXR99110

198. Glycerol transport via channel (periplasm) (GLYCtpp)
   Glycerol [cytosol] <=> Glycerol [periplasm]
   Genes: none (spontaneous)
   Rhea 29675, 29676; MetaNetX MNXR100343

199. Phosphatidate transport via ABC system (n-C18:0, periplasm) (PA180abcpp)
   ATP [cytosol] + H2O [cytosol] + 1,2-dioctadecanoyl-sn-glycerol 3-phosphate [cytosol] => ADP [cytosol] + H+ [cytosol] + 1,2-dioctadecanoyl-sn-glycerol 3-phosphate [periplasm] + Phosphate [cytosol]
   Genes: ROTMU0001_RS03925
   MetaNetX MNXR102309

200. CDP-diacylglycerol synthetase (n-C18:1) (DASYN181), EC 2.7.7.41
   CTP + H+ + 1,2-dioctadec-11-enoyl-sn-glycerol 3-phosphate => CDP-1,2-dioctadec-11-enoylglycerol + Diphosphate  (cytosol)
   MetaNetX MNXR97161

201. Phosphatidate transport via ABC system (n-C18:1, periplasm) (PA181abcpp)
   ATP [cytosol] + H2O [cytosol] + 1,2-dioctadec-11-enoyl-sn-glycerol 3-phosphate [cytosol] => ADP [cytosol] + H+ [cytosol] + 1,2-dioctadec-11-enoyl-sn-glycerol 3-phosphate [periplasm] + Phosphate [cytosol]
   Genes: ROTMU0001_RS03925
   MetaNetX MNXR102310

202. CDP-diacylglycerol synthetase (n-C16:1) (DASYN161), EC 2.7.7.41
   CTP + H+ + 1,2-dihexadec-9-enoyl-sn-glycerol 3-phosphate => CDP-1,2-dihexadec-9-enoylglycerol + Diphosphate  (cytosol)
   MetaNetX MNXR97159

203. Phosphatidate transport via ABC system (n-C16:1, periplasm) (PA161abcpp)
   ATP [cytosol] + H2O [cytosol] + 1,2-dihexadec-9-enoyl-sn-glycerol 3-phosphate [cytosol] => ADP [cytosol] + H+ [cytosol] + 1,2-dihexadec-9-enoyl-sn-glycerol 3-phosphate [periplasm] + Phosphate [cytosol]
   Genes: ROTMU0001_RS03925
   MetaNetX MNXR102308

204. CDP-diacylglycerol synthetase (n-C16:0) (DASYN160), EC 2.7.7.41
   CTP + H+ + 1,2-dihexadecanoyl-sn-glycerol 3-phosphate => CDP-1,2-dihexadecanoylglycerol + Diphosphate  (cytosol)
   MetaNetX MNXR97157

205. Phosphatidate transport via ABC system (n-C16:0, periplasm) (PA160abcpp)
   ATP [cytosol] + H2O [cytosol] + 1,2-dihexadecanoyl-sn-glycerol 3-phosphate [cytosol] => ADP [cytosol] + H+ [cytosol] + 1,2-dihexadecanoyl-sn-glycerol 3-phosphate [periplasm] + Phosphate [cytosol]
   Genes: ROTMU0001_RS03925
   MetaNetX MNXR102307

206. Phosphatidate transport via ABC system (n-C14:1, periplasm) (PA141abcpp)
   ATP [cytosol] + H2O [cytosol] + 1,2-ditetradec-7-enoyl-sn-glycerol 3-phosphate [cytosol] => ADP [cytosol] + H+ [cytosol] + 1,2-ditetradec-7-enoyl-sn-glycerol 3-phosphate [periplasm] + Phosphate [cytosol]
   Genes: ROTMU0001_RS03925
   MetaNetX MNXR102306

207. Fatty-acid-CoA ligase (tetradecenoate transport via vectoral Co-A coupling) (FACOAL141t2pp)
   ATP [cytosol] + CoA [cytosol] + H+ [periplasm] + Tetradecenoate (n-C14:1) [periplasm] => AMP [cytosol] + H+ [cytosol] + Diphosphate [cytosol] + Tetradecenoyl-CoA (n-C14:1CoA) [cytosol]
   Genes: ROTMU0001_RS00645
   MetaNetX MNXR99149

208. Fatty-acid-CoA thioesterase (tetradecenoate) (FACOAE141)
   H2O + Tetradecenoyl-CoA (n-C14:1CoA) => CoA + H+ + Tetradecenoate (n-C14:1)  (cytosol)
   Genes: ROTMU0001_RS03385
   MetaNetX MNXR99130

209. 2-acyl-glycerophospho-ethanolamine acyltransferase (n-C14:1) (2AGPEAT141)
   2-Acyl-sn-glycero-3-phosphoethanolamine (n-C14:1) + ATP + Tetradecenoate (n-C14:1) => AMP + Phosphatidylethanolamine (ditetradec-7-enoyl, n-C14:1) + Diphosphate  (cytosol)
   MetaNetX MNXR94759

210. Phosphatidylethanolamine transport via ABC system (n-C14:1, periplasm) (PE141abcpp)
   ATP [cytosol] + H2O [cytosol] + Phosphatidylethanolamine (ditetradec-7-enoyl, n-C14:1) [cytosol] => ADP [cytosol] + H+ [cytosol] + Phosphatidylethanolamine (ditetradec-7-enoyl, n-C14:1) [periplasm] + Phosphate [cytosol]
   Genes: ROTMU0001_RS03925
   MetaNetX MNXR102443

211. Phospholipase A1 (phosphatidylethanolamine, n-C14:1) (periplasm) (PLIPA1E141pp)
   H2O + Phosphatidylethanolamine (ditetradec-7-enoyl, n-C14:1) => 2-Acyl-sn-glycero-3-phosphoethanolamine (n-C14:1) + H+ + Tetradecenoate (n-C14:1)  (periplasm)
   MetaNetX MNXR102976

212. 2-Acyl-sn-glycero-3-phosphoethanolamine (n-C14:1) transporter via facilitated diffusion (periplasm) (2AGPE141tipp)
   2-Acyl-sn-glycero-3-phosphoethanolamine (n-C14:1) [periplasm] => 2-Acyl-sn-glycero-3-phosphoethanolamine (n-C14:1) [cytosol]
   MetaNetX MNXR94752

213. DCTP deaminase (DCTPD2_1)
   CTP + H2O => Ammonia + UTP  (cytosol)

214. Phosphopantothenate-cysteine ligase (PPNCL), EC 6.3.2.5
   D-4'-Phosphopantothenate + CTP + L-Cysteine => N-((R)-4-Phosphopantothenoyl)-L-cysteine + CDP + H+ + Phosphate  (cytosol)
   MetaNetX MNXR103118